MNXR134605: reaction in the MetaNetX namespace

Reaction: Mg-Protoporphyrin IX 13-monomethyl ester (MNXM741291) + H2O (WATER) = 13(1)-Hydroxy-Mg-protoporphyrin IX 13-monomethyl ester (MNXM90591)
Not balanced or not checked.
Compounds:
- Mg-Protoporphyrin IX 13-monomethyl ester (MNXM741291; seedM:cpd02762), C35H33MgN4O4, charge -1, SMILES C=CC1=C(C)C2=N/C1=C\C1=C(C)C(CCC(=O)OC)=C3/C=C4\N=C(/C=C5/C(C)=C(C=C)/C(=C/2)N5[Mg]N13)C(C)=C4CCC(=O)[O-]
- H2O (WATER; mnx:WATER), H2O, charge 0, SMILES [H]O[H]
- 13(1)-Hydroxy-Mg-protoporphyrin IX 13-monomethyl ester (MNXM90591; seedM:cpd08629), C35H33MgN4O5, charge -1, SMILES C=CC1=C(C)C2=N/C1=C\C1=C(C)C(C(O)CC(=O)OC)=C3/C=C4\N=C(/C=C5/C(C)=C(C=C)/C(=C/2)N5[Mg]N13)C(C)=C4CCC(=O)[O-]

The same reaction in each source database:
- ModelSEED rxn04155: H2O + Mg-Protoporphyrin IX 13-monomethyl ester = 2 H+ + 13(1)-Hydroxy-Mg-protoporphyrin IX 13-monomethyl ester
